Caption: Arginine is catalyzed by the substrate of nitric oxide synthase (NOS) to produce NO, and arginine can induce the release of insulin from pancreatic β cells.
Paper: A Hypothesis From Metabolomics Analysis of Diabetic Retinopathy: Arginine-Creatine Metabolic Pathway May Be a New Treatment Strategy for Diabetic Retinopathy. Ye Sun, et al. Front Endocrinol (Lausanne). 2022;13:858012. PMC8987289, F3
Pathway figure: Hypothesis From Metabolomics Analysis of Diabetic Retinopathy: Arginine-Creatine Metabolic Pathway May Be a New Treatment Strategy for Diabetic Retinopathy
